Organism: Saccharomyces cerevisiae S288C
Source: YHTP2008, clusters from affinity purification and mass spectrometry

Subunits:
- TRM11
- TRM112
- TRM9

Related known complex: adoMet-dependent tRNA methyltransferase (Mtase) Complex

Complex: High-throughput cluster 200